Relations of Homo sapiens OR10Q1 in Comparative Toxicogenomics Database, through Pathway Commons
Gene-to-gene relations here were derived automatically, often by joining two papers through a shared chemical. They need not mean that one gene acts on the other.

OR10Q1 has its state changed by CXCL8 [PMID 25435355, 28238931]; HSPA1A [PMID 25435355, 31730894].
OR10Q1 is affected by aflatoxin B1 [PMID 27153756]; benzo[a]pyrene [PMID 25435355, 27901495].